Pathway figure: HSV-1 mediated evasion of the DNA-sensing pathway in innate immunity
Paper: A Tug of War: DNA-Sensing Antiviral Innate Immunity and Herpes Simplex Virus Type I Infection. Yingying Lin, et al. Front Microbiol. 2019;10:2627. PMC6901958, F1
Automatic matches of the figure's words to Homo sapiens gene names (unchecked): IFNAR2, TYK2, IFI16, CGAS, TBK1, IRF3, IRF9, IFIT3, CH25H, LAT, HNRNPA2B1, STAT2

Caption: HSV-1 mediated evasion of the DNA-sensing pathway in innate immunity. Cytosolic DNA sensors, such as IFI16 and cGAS, can recognize HSV-1 dsDNA and trigger IRF3 and NF-κB activation, which results in the production of IFN-I and antiviral immune responses. Multiple steps in the DNA-sensor-mediated IFN-I signaling pathway can be targeted by HSV-1 proteins, including cGAS-mediated viral recognition and subsequent signaling pathways. Solid lines indicate confirmed interactions between the host signaling proteins and HSV-1 proteins. Dashed lines indicate uncertain interactions. HSV-1, Herpes simplex virus type I; IFI16, Interferon-γ inducible protein 16; cGAS, Cyclic guanosine monophosphate-adenosine monophosphate synthase; dsDNA, Double-stranded DNA; IRF3, Interferon regulatory factor 3; NF-κB, Nuclear factor κB; IFN-I, Type I interferons; P, Phosphate; Ub, Ubiquitin.
